MRTO4
Organism: Homo sapiens
Identifier: Q9UKD2
Protein name: mRNA turnover protein 4 homolog

Regulation collected from pathway and interaction resources:
1. CSNK2A1 (Casein kinase II subunit alpha) acts on MRTO4 [PhosphoSite, iPTMnet; PMID 26494001]
2. Phosphorylation at Ser229 by CSNK2A1 [PhosphoSite]
3. Phosphorylation at Ser233 by CSNK2A1 [PhosphoSite]
4. Phosphorylation at Ser235 by CSNK2A1 [PhosphoSite]

Intercellular roles and location: intracellular